Bioenergenesis neurotransmitter pathways with differentially expressed genes between frontal cortex and hippocampus
Rat Mitochondrion-Neuron Focused Microarray (rMNChip) and Bioinformatics Tools for Rapid Identification of Differential Pathways in Brain Tissues. Yan A. Su, et al. Int J Biol Sci. 2011;7(3):308-322. PMC3076503, F4

Bioenergenesis neurotransmitter pathways with differentially expressed genes between frontal cortex and hippocampus. A solid line with arrowhead indicates a direct reaction or transport. A dashed line with arrowhead indicates more than one steps involved in passages. The RNA levels of genes in red or green colors were expressed significantly higher or lower in the frontal cortex than in hippocampus, respectively. If the changes in RNA levels were not significant (p>0.05) or less than 1.25-fold, the gene symbols or enzymes are not shown in the flow chat. The mean expression levels, standard deviations, fold changes, p-values, false discovery rate (FDR) and the full name of genes are listed in Table . (A) Bioenergenesis neurotransmitter pathways include glycolysis, fatty acid synthesis, and neurotransmitter synthesis in cytoplasm and β-oxidation, TCA cycle and OXPHOS, REDOX, and neurotransmitter synthesis in mitochondria. Double dashed lines represent the inner and outer mitochondrial membranes, of which a portion was enlarged to illustrate OXPHOS complexes I, II, III, IV and V with differentially expressed genes in each complex. A proton (H+) flow and ATP synthesis are indicated. REDOX enzymes (GPX1, GSTZ1 and PRDX1) are involved in removal of ROS (e.g. O2-). Mitochondrial and cytoplasmic enzymes with RNA levels higher in the frontal cortex than in hippocampus for synthesis of neurotransmitters (gray ovals) include Glud1 for synthesis of the most abundant excitatory neurotransmitter L-glutamate, GAD1 and ABAT for the most abundant inhibitory neurotransmitter γ-aminobutyric acid [GABA], DDC for dopamine, histamine and serotonin, and AGXT for serine and glycine. SLC25A18 and SLC25A22 are involved in transport of L-glutamate across mitochondrial membranes. (B) Insulin signaling pathway. Insulin binding to its receptor results in the tyrosine phosphorylation of insulin receptor substrates. This leads to activation of phosphoinositide-3-kinase (PIK3CB) and growth factor receptor-bound protein (GRB2). These in turn lead to upregulation of insulin-responsive genes including hexokinase 2 (HK2) and MAP kinase interacting serine/threonine kinase 1 (MKNK1). HK2 at the outer mitochondrial membrane phosphorylates glucose into glucose-6-phosphate, the first rate-limiting step of glycolysis pathway. MKNK1 in cytoplasm phosphorylates the eukaryotic translation initiation factor (EEIF4E) initiating protein synthesis, of which 18 of 25 genes displayed RNA levels higher in the frontal cortex than in hippocampus (Table ). MKNK1 also modifies proteins posttranslationally. ELK1 member of ETS oncogene family (ELK1) plays a critical role in mitogen growth factor signal transduction, and its downregulation suggests decreased activities in proliferation and differentiation. (C) PPARD signaling pathway. Peroxisome proliferator-activated receptor delta (PPARD) is a nuclear hormone receptor and transcriptional regulator. Retinoid X receptor alpha (RXRA) is a steroid and thyroid hormone receptor and transcriptional regulator. Both PPARD and RXRA are involved in fatty acid transport and oxidation via binding to DNA and regulating transcription.

Possible Homo sapiens genes, matched automatically to the figure's text: ACSL3, ADH6, ACSL6, CPT1A, GAPDH, ACAA2, GPX1, GSTZ1, MIPEP, ATP6V1E1, ATPAF2, PPA2, CS, COX6C, COX7A2, COX15, ABAT, UQCRFS1, SDHB, SDHC, NDUFA1, COXFA4, NDUFA10, NDUFAF1, NDUFB10, NDUFS2, SUCLA2, OGDH, GAD1, SLC25A18, DDC, HK2, MKNK1, GRB2, ELK1, AGXT, PPARD, RXRA
